Pathway figure: KRAS pathway and KRAS inhibitors
Paper: The golden key to open mystery boxes of SMARCA4-deficient undifferentiated thoracic tumor: focusing immunotherapy, tumor microenvironment and epigenetic regulation. Xiang Li, et al. Cancer Gene Ther. 2024 Feb 13;31(5). PMC11101339, F4
Possible Homo sapiens genes, matched automatically to the figure's text: KRAS, RALGDS, MTOR

Caption: KRASG12C inhibitors selectively and irreversibly binds KRASG12C in its inactive GDP state
